SF3B4
Organism: Homo sapiens
Identifier: Q15427
Protein name: Splicing factor 3B subunit 4

Regulation collected from pathway and interaction resources:
1. MAPK9 (Mitogen-activated protein kinase 9) acts on SF3B4 [HPRD, HuRI, IntAct, PhosphoPoint, SPIKE; PMID 16189514, 25416956, 32296183]
2. BMPR1A (Bone morphogenetic protein receptor type-1A) acts on SF3B4 [HINT, HPRD, InnateDB, PhosphoPoint; PMID 15351706, 17513295]
3. WHR1 (Winged helix repair factor 1) acts on SF3B4 [HPRD, PhosphoPoint, SPIKE; PMID 14667819, 17145710]
4. Signalling regulators without a cited paper, each activates SF3B4: MAPKAPK5 [Wang]
5. Binding partners, no direction known: ABL1 [DOMINO, SPIKE; PMID 17474147]; BAG3 [HuRI, IntAct; PMID 25416956, 32296183]; CD2BP2 [DOMINO, HINT, SPIKE; PMID 15105431, 34133714]; CWF19L2 [HuRI, IntAct; PMID 25416956, 32296183]; DDX42 [HINT, IntAct; PMID 35271311, 22365833]; FYN [DOMINO, SPIKE; PMID 17474147]; GRB2 [IntAct, Lit-BM-17, SPIKE; PMID 17474147, 21988832]; NCK1 [DOMINO, SPIKE; PMID 17474147]; NCK2 [HPRD, HuRI, IntAct, SPIKE; PMID 16189514, 25416956, 32296183, 16713569]; PRMT9 [HINT, IntAct; PMID 25737013, 35271311]; RBM10 [HINT, HuRI, IntAct, Lit-BM-17; PMID 26871637, 22365833, 32296183]; RBM10 [HINT, HuRI, IntAct, Lit-BM-17; PMID 26871637, 22365833, 32296183]; RBM39 [HINT, IntAct; PMID 35271311, 25416956]; SF3A2 [HINT, SPIKE; PMID 30975767, 33243851, 35271311, 17332742]; SF3B2 [BioGRID, HINT, HPRD, IntAct, Lit-BM-17, SPIKE; PMID 7958871, 10490618, 25737013, 27905398, 29360106, 30315277, 30975767, 32494006, 33243851, 33509932, 34301950, 35271311, 36797247, 37165190, 38196034, 38484052, 38658629, 38778104, 16189514, 22365833, 32296183]; SS18L1 [HPRD, HuRI, IntAct, SPIKE; PMID 16189514, 25416956]; TCAF1 [HPRD, HuRI, IntAct; PMID 16189514, 21516116, 25416956]

Intercellular roles and location: intracellular